# mscS

Organism: Escherichia coli K-12 MG1655
Source: RegulonDB 14.5
Location: 3068947-3069807, reverse strand
Promoter sequences: the transcription start is the capital letter

Genes in order:
1. mscS (b2924): small conductance mechanosensitive channel MscS

Transcription units:
- mscS, from promoter mscSp, start -64 from mscS, sequence tcagatgagaaatctgtgatctatttggcaaaattatgctttattgtttacccttgtcagActgcccgtcataaggcggcg. Weak evidence.
